A KEGG ortholog group

Functional classification:
* KEGG Orthology (KO) > Not Included in Pathway or Brite > Unclassified: metabolism > Enzymes with EC numbers
* Enzymes > 3. Hydrolases > 3.13  Acting on carbon-sulfur bonds > 3.13.1  Acting on carbon-sulfur bonds > 3.13.1.7  this ortholog

This ortholog is carbonyl sulfide hydrolase.
KEGG ortholog K22576
Symbol: cos
EC: 3.13.1.7

Cross-references:
* COG: COG0288

References:
* Ogawa T et al. Carbonyl sulfide hydrolase from Thiobacillus thioparus strain THI115 is one of the beta-carbonic anhydrase family enzymes. J Am Chem Soc 135:3818-25 (2013) PMID:23406161
